MNXR178115: BAROMP-RXN.c

Reaction: BARA-MONOMER (MNXM491719) + PHOSPHO-OMPR (MNXM680539) = OMPR-MONOMER (MNXM588486) + PHOSPHO-BARA-HIS (MNXM680515)
Not balanced or not checked.

The same reaction in each source database:
- ModelSEED rxn27732 (BAROMP-RXN.c): OMPR-MONOMER + PHOSPHO-BARA-HIS = BARA-MONOMER + PHOSPHO-OMPR
